# Glioblastoma Multiforme
Organism: Homo sapiens
Source: DisGeNet, disease

Members (102):
AKT3, APC, ATRX, BCHE, BHLHE40, BMI1, BRD2, BRD4, CD9, CDC42BPG, CDK2, CDK3, CDK6, CHI3L1, CSTA, CSTB, CTNND2, CTSB, CTSK, CXCL8, DUSP6, DYRK2, EGF, EGFR, EPHB6, ERBB2, ERN1, FAT1, FN1, FOSL2, GDNF, GSTT1, GUCY2F, H2AX, H3-3A, H3C11, HES1, HEY1, HIF1A, HSPB8, IDH1, IDH2, IFNA2, IL1B, IL2, INSRR, IRAK1, JAG1, JAG2, LTBP4
LZTR1, MAPK8, MAPKAPK3, MDM4, MET, MGMT, MMP2, MMP9, MTOR, MYC, NCOR1, NDRG1, NF1, NLK, NOTCH1, NOTCH2, NOTCH3, PDGFRA, PDK2, PIK3CA, PIK3R1, PIM1, PINK1, PML, POLK, PRKCA, PRKCB, PRKD3, PRKN, PROM1, PTK2, RECK, RPS6KA3, RUNX1, RUNX3, SEPTIN14, SIK1, SRPK2, STAG2, STKLD1, STYK1, SUZ12, TAF1L, TERT, TES, TGM2, TNFSF10, TRIB3, TRIM33, VEGFA
WT1, ZBTB7A